Valine  Leucine  and Isoleucine Metabolism in Escherichia coli
Subsystem of Feist2007_EcMetabol_flux2 (BioModels MODEL3023641273), a genome-scale metabolic model of Escherichia coli. It holds 15 reactions and 16 genes.

1. acetolactate synthase, EC 4.1.3.18
   H + 2 Pyruvate => S 2 Acetolactate + CO2  (cytosol)
   Genes: (ilvI and ilvH) or (ilvN and ilvB)

2. ketol acid reductoisomerase 2 3 dihydroxy 3 methylbutanoate, EC 1.1.1.86
   R 2 3 Dihydroxy 3 methylbutanoate + NADP+ <=> S 2 Acetolactate + H + Nicotinamide adenine dinucleotide phosphate reduced  (cytosol)
   Genes: ilvC

3. dihydroxy acid dehydratase 2 3 dihydroxy 3 methylbutanoate, EC 4.2.1.9
   R 2 3 Dihydroxy 3 methylbutanoate => 3 Methyl 2 oxobutanoate + H2O  (cytosol)
   Genes: ilvD

4. 2 isopropylmalate synthase, EC 4.1.3.12
   3 Methyl 2 oxobutanoate + Acetyl CoA + H2O => 3 Carboxy 3 hydroxy 4 methylpentanoate + CoA + H  (cytosol)
   Genes: leuA

5. 2 isopropylmalate hydratase, EC 4.2.1.33
   2 Isopropylmaleate + H2O <=> 3 Carboxy 3 hydroxy 4 methylpentanoate  (cytosol)
   Genes: leuD and leuC

6. valine transaminase, EC 2.6.1.42
   2 Oxoglutarate + L Valine <=> 3 Methyl 2 oxobutanoate + L Glutamate  (cytosol)
   Genes: ilvE

7. isoleucine transaminase, EC 2.6.1.42
   2 Oxoglutarate + L Isoleucine <=> S 3 Methyl 2 oxopentanoate + L Glutamate  (cytosol)
   Genes: ilvE

8. leucine transaminase irreversible, EC 2.6.1.42
   4 Methyl 2 oxopentanoate + L Glutamate => 2 Oxoglutarate + L Leucine  (cytosol)
   Genes: ilvE or tyrB

9. 3 isopropylmalate dehydrogenase, EC 1.1.1.85
   3 Carboxy 2 hydroxy 4 methylpentanoate + NAD+ => 3 Carboxy 4 methyl 2 oxopentanoate + H + Nicotinamide adenine dinucleotide reduced  (cytosol)
   Genes: leuB

10. 2 Oxo 4 methyl 3 carboxypentanoate decarboxylation, EC 1.1.1.85
   3 Carboxy 4 methyl 2 oxopentanoate + H => 4 Methyl 2 oxopentanoate + CO2  (cytosol)
   Genes: leuB

11. 3 isopropylmalate dehydratase, EC 4.2.1.33
   3 Carboxy 2 hydroxy 4 methylpentanoate <=> 2 Isopropylmaleate + H2O  (cytosol)
   Genes: leuD and leuC

12. L threonine deaminase, EC 4.3.1.19
   L Threonine => 2 Oxobutanoate + Ammonium  (cytosol)
   Genes: tdcB or sdaA or sdaB or ilvA

13. 2 aceto 2 hydroxybutanoate synthase, EC 2.2.1.6
   2 Oxobutanoate + H + Pyruvate => S 2 Aceto 2 hydroxybutanoate + CO2  (cytosol)
   Genes: (ilvN and ilvB) or (ilvI and ilvH)

14. ketol acid reductoisomerase 2 Acetolactate, EC 1.1.1.86
   S 2 Aceto 2 hydroxybutanoate + H + Nicotinamide adenine dinucleotide phosphate reduced <=> R 2 3 Dihydroxy 3 methylpentanoate + NADP+  (cytosol)
   Genes: ilvC

15. Dihydroxy acid dehydratase 2 3 dihydroxy 3 methylpentanoate, EC 4.2.1.9
   R 2 3 Dihydroxy 3 methylpentanoate => S 3 Methyl 2 oxopentanoate + H2O  (cytosol)
   Genes: ilvD